Curated chemical-gene interactions, Comparative Toxicogenomics Database
Organism: Homo sapiens

Interactions in context:
- the compound inhibits the reaction [Dihydrotestosterone results in increased expression of AR mRNA] (PMID 21291947)
- the compound inhibits the reaction [Dihydrotestosterone results in decreased expression of CLU mRNA] (PMID 21291947)

Compound: 4,4'-dichlorobenzophenone (MeSH C004759)
